ethanesulfonate (cpd11579) in ModelSEED biochemistry

formula C2H5O3S, charge -1, mass 109.0; SMILES CCS(=O)(=O)[O-]; InChIKey CCIVGXIOQKPBKL-UHFFFAOYSA-M

Synonyms: 1-ethanesulfonate; 2-ethanesulfonate; Aethansulfonat; ethane sulfonate; ethane sulphonate; ethane-1-sulfonate; ethanesulfonate anion; ethanesulfonic acid anion

MetaCyc CPD-10434; ChEBI 61909; BiGG ethso3

Formed in:
- H2O [inside] + ATP [inside] + ethanesulfonate [outside] => ADP [inside] + Phosphate [inside] + H+ [inside] + ethanesulfonate [inside] (rxn05552)
- ethanesulfonate [inside] <=> ethanesulfonate [outside] (rxn08426)
Consumed in:
- O2 + FMNH2 + ethanesulfonate => H2O + FMN + Acetaldehyde + Sulfite (rxn08469)